Curated chemical-gene interactions, Comparative Toxicogenomics Database
Organism: Homo sapiens

The compound results in decreased expression of mRNA:
- CEACAM7, CPA3, CXCL9, DUSP1, GLRX, RPL6 (PMID 14668052)

The compound results in decreased expression of mRNA alternative form:
- EDNRB (PMID 14668052)

The compound results in increased expression of mRNA:
- RPA1 (PMID 14668052)

Compound: 1,2-dielaidoylphosphatidylethanolamine (MeSH C020888)
